N-(3-(2-dimethylamino)ethoxy-4-methoxyphenyl)-2'-methyl-4'-(5-methyl-1,2,4-oxadiazol-3-yl)-(1,1'-biphenyl)-4-carboxamide
organism not stated, Comparative Toxicogenomics Database, MeSH C108531

Interactions in context:
- N-(3-(2-dimethylamino)ethoxy-4-methoxyphenyl)-2'-methyl-4'-(5-methyl-1,2,4-oxadiazol-3-yl)-(1,1'-biphenyl)-4-carboxamide binds to and results in decreased activity of 5-HT1B protein (PMID 19211971)
- N-(3-(2-dimethylamino)ethoxy-4-methoxyphenyl)-2'-methyl-4'-(5-methyl-1,2,4-oxadiazol-3-yl)-(1,1'-biphenyl)-4-carboxamide binds to and results in decreased activity of HTR1B protein (PMID 17291490)
